INO80-AS1 (Homo sapiens): relations recorded in Comparative Toxicogenomics Database

INO80-AS1 is affected by S-(1,2-dichlorovinyl)-L-cysteine [PMID 35811015]; lipopolysaccharide [PMID 35811015].